# AraR regulon

Organism: Thermotoga neapolitana DSM 4359
Source: RegPrecise 3
Regulator type: Transcription factor
Regulation mode: repressor
Size: 3 genes in 2 operons
Method: comparative genomics reconstruction; positions are relative to the first gene's start codon

Regulated operons:
- araE-araF. Sites: ACAAAAGTACGTACCTTTAT at -136 (score 6.2); CAACTGGTACGTACCGATAT at -33 (score 4.7). Genes: araE (CTN_0408): Predicted arabinosides or arabinose ABC transport system, substrate-binding protein; araF (CTN_0406): Predicted arabinosides or arabinose ABC transport system, permease protein 1.
- araA. Sites: ATATCGGTACGTACCAGTTG at -165 (score 4.7); ATAAAGGTACGTACTTTTGT at -62 (score 6.2). Genes: araA (CTN_0409): L-arabinose isomerase (EC 5.3.1.4).

Biological process: Arabinose utilization
Effector: Arabinose
Regulator family: GntR/Others
Regulator locus tag: CTN_0410
Regulog: AraR - Thermotogales
